Candidate Homo sapiens genes, from OCR of the figure and alias matching: CTNNB1, APC, RNF43, LAP, ZNRF3
Candidate Mus musculus genes, from OCR of the figure and alias matching: Ctnnb1, Apc, Rnf43, Poo, Znrf3

Caption: Schematic of main components of the canonical WNT signalling pathway. In the absence of WNT ligands, β-catenin, (encoded by the CTNNB1 gene) is normally recruited in a destruction complex containing several proteins including APC (adenomatous polyposis coli), AXIN, CKIα (casein kinase 1 alpha) and GSK3β (glycogen synthase kinase 3β). This results in β-catenin phosphorylation of specific amino acids encoded by CTNNB1 exon 3 and protein degradation by the ubiquitin–proteasome pathway. Consequently, levels of β-catenin protein concentration are low in the cytoplasm and nucleus, hence keeping the target genes in a repressed state. At the same time, two surface E3 ubiquitin ligases, RNF43 and ZNFR3, regulate levels of the WNT ligand–receptor Frizzled through its ubiquitination which leads to its endosomal internalization and degradation. Binding of WNT ligands to their receptor, Frizzled, leads to the formation of a complex alongside coreceptors LRP and Dishevelled (DVL), which captures and disassembles the β-catenin destruction complex and thus prevents β-catenin phosphorylation and degradation. This causes protein stabilization, nucleo-cytoplasmic accumulation of β-catenin and the activation of target genes. Examples of WNT target genes encode for LGR receptors (LGR4-6), which upon binding of R-spondins (Rspo), recruit the RNF43/ZNFR3 complex and, therefore, allows the accumulation of Frizzled in the membrane. This leads to positive feedback and amplification of the WNT signalling pathway. Mutations in exon 3 of CTNNB1, containing the regulatory amino acids of β-catenin responsible for its degradation, prevent β-catenin phosphorylation by the destruction complex. This leads to its nucleo-cytoplasmic accumulation and constitutive overactivation of the WNT/β-catenin pathway even in the absence of WNT ligands and R-spondins. Created with BioRender.com
Paper: Adamantinomatous craniopharyngioma as a model to understand paracrine and senescence-induced tumourigenesis. Jose Mario Gonzalez-Meljem, et al. Cell Mol Life Sci. 2021;78(10):4521-4544. PMC8195904, F2
Pathway figure: Adamantinomatous craniopharyngioma as a model to understand paracrine and senescence-induced tumourigenesis
